MNXR112815: limonene-1,2-epoxide hydrolase

Reaction: (1R,2R,4S)-limonene-1,2-diol (MNXM2884) = (4S)-Limonene-1,2-epoxide (MNXM5545) + H2O (WATER)
Mass and charge balanced.
EC numbers: 3.3.2.8 (limonene-1,2-epoxide hydrolase)

The same reaction in each source database:
- KEGG R09387 (limonene-1,2-epoxide hydrolase): (4S)-Limonene-1,2-epoxide + H2O <=> (1R,2R,4S)-Limonene-1,2-diol
- MetaCyc RXN-9413: a (4S)-1,2-epoxymenth-8-ene + H2O => (1R,2R,4S)-limonene-1,2-diol
- ModelSEED rxn16224 (limonene-1,2-epoxide hydrolase; R09387): H2O + (4S)-Limonene-1,2-epoxide = (1R,2R,4S)-Limonene-1,2-diol
- ModelSEED rxn25555 ((4S)-limonene-1,2-epoxide hydrolase; RXN-9413.c): H2O + 4S-limonene-1-2-epoxides = (1R,2R,4S)-Limonene-1,2-diol
